Ortholog: butyrophilin
KEGG ortholog K06712
Symbol: BTN, CD277

Functional classification:
- KEGG Orthology (KO) > Brite Hierarchies > Protein families: signaling and cellular processes > Exosome
- KEGG Orthology (KO) > Brite Hierarchies > Protein families: signaling and cellular processes > CD molecules
- Exosome > Exosomal proteins > Exosomal proteins of breast milk
- CD molecules > Proteins

Genes in model organisms:
- Homo sapiens (human): BTN3A3, BTN2A2, BTN3A2, BTN3A1, BTN2A1, BTN1A1
- Mus musculus (house mouse): Btn1a1, Btnl10, Btn2a2, Btnl6, Btnl4
- Rattus norvegicus (rat): Btn3a2, Ermap, Btn1a1, Btn2a2, Btnl7, Btnl8, Btnl3, Btnl10, Btnl9, Btnl5, Btnl4
- Danio rerio (zebrafish): cabz01076234.2, LOC137487203, LOC137490066, LOC141375230

References:
- Harly C et al. Key implication of CD277/butyrophilin-3 (BTN3A) in cellular stress sensing by a major human gammadelta T-cell subset. Blood 120:2269-79 (2012) doi:10.1182/blood-2012-05-430470
